# E3 ubiquitin-protein ligase RNF128 (gene RNF128, UniProt Q8TEB7, HMDBP09314); also called Gene related to anergy in lymphocytes protein, RING finger protein 128

Organism: Homo sapiens
Type: enzyme
EC: 2.3.2.27
Location: Cytoplasm; Endomembrane system; perinuclear region; Single-pass membrane protein
General function: Involved in protein binding
Specific function: E3 ubiquitin-protein ligase that catalyzes polyubiquitin chains. Functions as an inhibitor of cytokine gene transcription. Inhibits IL2 and IL4 transcription and this activity is likely to be mediated by E3 ligase activity. Plays an important role in the induction of the anergic phenotype. Functions in the patterning of the dorsal ectoderm; sensitizes ectoderm to respond to neural- inducing signals
Domains: zf-C3HC4 (PF00097), PA (PF02225)

## Associated metabolites
Adenosine monophosphate; Pyrophosphate; Adenosine triphosphate; Phosphate

## Gene Ontology
Function: protein binding; zinc ion binding; transition metal ion binding; ion binding; binding; metal ion binding; cation binding

## References
PMID 14702039, PMID 15489334, PMID 15772651, PMID 12705856